A KEGG ortholog group

## Functional classification
* KEGG Orthology (KO) > Brite Hierarchies > Protein families: genetic information processing > Chromosome and associated proteins
* Chromosome and associated proteins > Eukaryotic type > Histone modification proteins > HAT complexes > ATAC complex

Name of this ortholog: MAP3K12-binding inhibitory protein 1
KEGG ortholog K24538
Symbol: MBIP

## Genes in model organisms
* Homo sapiens (human): MBIP
* Mus musculus (house mouse): Mbip
* Rattus norvegicus (rat): Mbip
* Danio rerio (zebrafish): mbip

## References
* Fukuyama K et al. MAPK upstream kinase (MUK)-binding inhibitory protein, a negative regulator of MUK/dual leucine zipper-bearing kinase/leucine zipper protein kinase. J Biol Chem 275:21247-54 (2000) PMID:10801814
